Reaction: 13-hydroperoxy-(9Z,11E,15Z)-octadecatrienoate (MNXM1106900) = (9Z,12Z,15Z)-octadecatrienoate (MNXM1108303) + O2 (MNXM735438)
Mass and charge balanced.

The same reaction in each source database:
- Rhea: (9Z,12Z,15Z)-octadecatrienoate + O2 = 13-hydroperoxy-(9Z,11E,15Z)-octadecatrienoate
- SABIO-RK: O2 + alpha-Linolenate = Hydroperoxylinolenic acid

Names: linoleate 13S-lipoxygenase
EC numbers: 1.13.11; 1.13.11.12 (linoleate 13S-lipoxygenase)
Source identifiers: Rhea 60904, SABIO-RK 9850
MetaNetX MNXR191841
